MNXR158722: Acyl Coenzyme A:Cholesterol O-Acyltransferase

Reaction: (9E)-myristelaidoyl-CoA(4-) (MNXM1103804) + cholesterol (MNXM726122) = CE(14:1(9Z)) (MNXM45903) + CoA (MNXM727276)
Mass and charge balanced.

The same reaction in each source database:
- BiGG HMR_3628 (Acyl Coenzyme A:Cholesterol O-Acyltransferase): Coenzyme A + Cholest-5-En-3B-Yl (9Z-Tetradecenoate) = Chsterol c + 9E-Tetradecenoyl Coenzyme A
